Intracellular signaling pathways in lymphatic endothelial cells (LECs) mediated through the VEGFC-VEGFR-3 ligand–receptor interaction
Targeted Therapy for Complex Lymphatic Anomalies in Patients with Noonan Syndrome and Related Disorders. Erika K. S. M. Leenders, et al. Int J Mol Sci. 2025 Jul;26(13). PMC12250309, F1

Intracellular signaling pathways in lymphatic endothelial cells (LECs) mediated through the VEGFC-VEGFR-3 ligand–receptor interaction. The activation of ERK1/2 is believed to initiate the transcription of PROX1, which subsequently triggers a positive feedback loop with VEGFR-3. This loop leads to the downstream activation of the RAS/MAPK pathway, resulting in ERK phosphorylation. This signaling cascade activates nuclear transcription

Candidate Homo sapiens genes, from OCR of the figure and alias matching: LZTR1, VEGFC, GRB2, SOS1, SOS2, PDK1, RIT1, SHOC2, TSC2, TSC1, RHEB, PROX1
